PhsR regulon
Shewanella halifaxensis HAW-EB4, RegPrecise 3

Biological process: Thiosulfate reduction
Effector: Thiosulfate
Regulator family: LuxR
Regulator locus tag: Shal_3129
Regulog: PhsR - Shewanellaceae
Regulator type: Transcription factor
Regulation mode: activator
Size: 3 genes in 1 operons
Method: comparative genomics reconstruction; positions are relative to the first gene's start codon

Regulated operons:
Operon phsA-phsB-phsC
  Sites: CAATATGTGGTTTACCACAATTTA at -239 (score 6.3); CAGTATGTGGTTTACCACAATATC at -145 (score 6.4)
  phsA (Shal_3127): Thiosulfate reductase precursor (EC 1.-.-.-)
  phsB (Shal_3126): Thiosulfate reductase electron transport protein phsB
  phsC (Shal_3125): Thiosulfate reductase cytochrome B subunit
